NECAB2: innate immunity interactions
Curated in InnateDB. Organism: Homo sapiens.

BYSL interacts with NECAB2 (physical association). two hybrid, PMID 25416956
NECAB2 physically associates with NECAB2 (physical association). pull down, epithelial cell, embryonic kidney cell line, PMID 16189514; affinity chromatography technology, PMID 16189514